Apoptosis- and splicing-associated protein complex (ASAP-S), SAP18-RNPS1-Acinus-S

Organism: Homo sapiens

Subunits
Apoptotic chromatin condensation inducer in the nucleus (ACIN1, UniProt Q9UKV3). Auxiliary component of the splicing-dependent multiprotein exon junction complex (EJC) deposited at splice junction on mRNAs. The EJC is a dynamic structure consisting of core proteins and several peripheral nuclear and cytoplasmic associated factors that join the complex only transiently either during EJC assembly or during subsequent mRNA metabolism. Component of the ASAP complexes which bind RNA in a sequence-independent manner and are proposed to be recruited to the EJC prior to or during the splicing process and to regulate specific excision of introns in specific transcription subsets; ACIN1 confers RNA-binding to the complex. The ASAP complex can inhibit RNA processing during in vitro splicing reactions. The ASAP complex promotes apoptosis and is disassembled after induction of apoptosis. Involved in the splicing modulation of BCL2L1/Bcl-X (and probably other apoptotic genes); specifically inhibits formation of proapoptotic isoforms such as Bcl-X(S); the activity is different from the established EJC assembly and function. Induces apoptotic chromatin condensation after activation by CASP3. Regulates cyclin A1, but not cyclin A2, expression in leukemia cells.
RNA-binding protein with serine-rich domain 1 (RNPS1, UniProt Q15287). Part of pre- and post-splicing multiprotein mRNP complexes. Auxiliary component of the splicing-dependent multiprotein exon junction complex (EJC) deposited at splice junction on mRNAs. The EJC is a dynamic structure consisting of core proteins and several peripheral nuclear and cytoplasmic associated factors that join the complex only transiently either during EJC assembly or during subsequent mRNA metabolism. Component of the ASAP and PSAP complexes which bind RNA in a sequence-independent manner and are proposed to be recruited to the EJC prior to or during the splicing process and to regulate specific excision of introns in specific transcription subsets. The ASAP complex can inhibit RNA processing during in vitro splicing reactions. The ASAP complex promotes apoptosis and is disassembled after induction of apoptosis. Enhances the formation of the ATP-dependent A complex of the spliceosome. Involved in both constitutive splicing and, in association with SRP54 and TRA2B/SFRS10, in distinctive modulation of alternative splicing in a substrate-dependent manner. Involved in the splicing modulation of BCL2L1/Bcl-X (and probably other apoptotic genes); specifically inhibits formation of proapoptotic isoforms such as Bcl-X(S); the activity is different from the established EJC assembly and function. Participates in mRNA 3'-end cleavage. Involved in UPF2-dependent nonsense-mediated decay (NMD) of mRNAs containing premature stop codons. Also mediates increase of mRNA abundance and translational efficiency. Binds spliced mRNA 20-25 nt upstream of exon-exon junctions.
Histone deacetylase complex subunit SAP18 (SAP18, UniProt O00422). Component of the SIN3-repressing complex. Enhances the ability of SIN3-HDAC1-mediated transcriptional repression. When tethered to the promoter, it can direct the formation of a repressive complex to core histone proteins. Auxiliary component of the splicing-dependent multiprotein exon junction complex (EJC) deposited at splice junction on mRNAs. The EJC is a dynamic structure consisting of core proteins and several peripheral nuclear and cytoplasmic associated factors that join the complex only transiently either during EJC assembly or during subsequent mRNA metabolism. Component of the ASAP and PSAP complexes which bind RNA in a sequence-independent manner and are proposed to be recruited to the EJC prior to or during the splicing process and to regulate specific excision of introns in specific transcription subsets. The ASAP complex can inhibit mRNA processing during in vitro splicing reactions. The ASAP complex promotes apoptosis and is disassembled after induction of apoptosis. Involved in the splicing modulation of BCL2L1/Bcl-X (and probably other apoptotic genes); specifically inhibits the formation of proapoptotic isoforms such as Bcl-X(S); the activity is different from the established EJC assembly and function.